Arginine deiminase (gene ARCA, UniProt P58827, HMDBP12562); also called ADI, Arginine dihydrolase, Streptococcal acid glycoprotein, AD

Organism: Streptococcus pyogenes str. Manfredo
EC: 3.5.3.6
Specific function: Antitumor protein. Has a powerful and dose-dependent inhibitory effect on antigen, superantigen, or mitogen-stimulated human peripheral blood mononuclear cell (PBMC) proliferation. It may inhibit cell proliferation by arresting cell cycle and inducing apoptosis.

Associated metabolites:
Carbamoyl

Pathways:
Arginine biosynthesis (map00220); Biosynthesis of secondary metabolites (map01110); L-arginine degradation via ADI pathway

Gene Ontology:
Biological process: arginine catabolic process to ornithine
Cellular component: cytoplasm
Molecular function: arginine deiminase activity

References:
PMID 17012393, PMID 9632565